Reaction: 1,2-Diacyl-sn-glycerol(14:0/16:1(9Z)) + Phosphatidylcholine(22:6(4Z,7Z,10Z,13Z,16Z,19Z)/16:0) = 1-22:6(4Z,7Z,10Z,13Z,16Z,19Z)-2-lysophosphatidylcholine + Triacylglycerol (14:0/16:1(9Z)/16:0)
Not balanced or not checked.
Compounds:
- 1,2-Diacyl-sn-glycerol(14:0/16:1(9Z)) (MNXM1091499; biggM:12dgr1401619Z)
- Phosphatidylcholine(22:6(4Z,7Z,10Z,13Z,16Z,19Z)/16:0) (MNXM1093810; biggM:pc226n3160)
- 1-22:6(4Z,7Z,10Z,13Z,16Z,19Z)-2-lysophosphatidylcholine (MNXM1091655; biggM:1agpc226)
- Triacylglycerol (14:0/16:1(9Z)/16:0) (MNXM1094159; biggM:tag1401619Z160)

The same reaction in each source database:
- BiGG: 1-22:6(4Z,7Z,10Z,13Z,16Z,19Z)-2-lysophosphatidylcholine + Triacylglycerol (14:0/16:1(9Z)/16:0) = 1,2-Diacyl-sn-glycerol(14:0/16:1(9Z)) + Phosphatidylcholine(22:6(4Z,7Z,10Z,13Z,16Z,19Z)/16:0)

Names: Phospholipid: diacylglycerol acyltransferase (14:0/16:1(9Z)/16:0)

Source identifiers: BiGG PLDAGAT_MYRS_HDE_PALM_PC_7_c
MetaNetX MNXR161746
